Schematic diagram representing the important role of GLP-1R/cAMP/Epac/PI3K/Akt cascade on inhibition of MG-induced oxidative stress, apoptosis, and mitochondrial dysfunction
Stimulation of GLP-1 Receptor Inhibits Methylglyoxal-Induced Mitochondrial Dysfunctions in H9c2 Cardiomyoblasts: Potential Role of Epac/PI3K/Akt Pathway. Narawat Nuamnaichati, et al. Front Pharmacol. 2020;11:805. PMC7274035, Figure 7

Schematic diagram representing the important role of GLP-1R/cAMP/Epac/PI3K/Akt cascade on inhibition of MG-induced oxidative stress, apoptosis, and mitochondrial dysfunction. In H9c2 cardiomyoblasts, exendin-4 binding to the GLP-1 receptor (GLP-1R) leads to G protein coupling and subsequently causes the stimulation of AC activity through Gαs protein, which increases the intracellular cAMP levels. cAMP directly binds to Epac, and subsequently induces Epac/PI3K/Akt signaling pathway, which in turn inhibits oxidative stress, apoptosis, and mitochondrial dysfunction induced by methylglyoxal (MG).
